Organism: Homo sapiens

Regulation collected from pathway and interaction resources:
- MAPK14 (Mitogen-activated protein kinase 14) activates [this gene product] [ACSN, Cui2007, HPRD, KEGG, NetworKIN, PhosphoPoint, PhosphoSite, SIGNOR, SPIKE, SignaLink3, Wang, iPTMnet, phosphoELM; PMID 11274345, 15140942, 15187187, 16393692, 19436832, 20506250, 21614932, 8650547, 17570479, 11163539, 11426938, 16189514, 23331499]
- MAPK11 (Mitogen-activated protein kinase 11) activates [this gene product] [ACSN, Cui2007, Wang; PMID 11274345, 15140942, 15187187, 16393692, 19436832, 20506250, 21614932]
- MAPK12 (Mitogen-activated protein kinase 12) activates [this gene product] [ACSN, Wang; PMID 11274345, 15140942, 15187187, 16393692, 19436832, 20506250, 21614932]
- MAPK13 (Mitogen-activated protein kinase 13) activates [this gene product] [ACSN, Wang; PMID 11274345, 15140942, 15187187, 16393692, 19436832, 20506250, 21614932]
- ATF4 (Cyclic AMP-dependent transcription factor ATF-4) activates [this gene product] [DIP, HINT, HPRD, IntAct, KEGG, Lit-BM-17, SPIKE; PMID 18330356, 20038797, 20102225, 12805554, 23661758, 16189514]
- ATF2 (Cyclic AMP-dependent transcription factor ATF-2) activates (majority of sources) or inhibits [this gene product] [IntAct, KEGG, Wang; PMID 20102225, 23661758]
- CSNK2A1 (Casein kinase II subunit alpha) inhibits [this gene product] [HPRD, PhosphoNetworks, PhosphoPoint, PhosphoSite, SIGNOR, iPTMnet, phosphoELM; PMID 12876286, 27650555]
- TRIB3 (Tribbles homolog 3) acts on [this gene product] [HINT, HPRD, InnateDB, PhosphoPoint; PMID 15775988, 17872950]
- CSNK2A2 (Casein kinase II subunit alpha') acts on [this gene product] [HPRD, PhosphoPoint, PhosphoSite, phosphoELM; PMID 12876286]
- MAPK1 (Mitogen-activated protein kinase 1) acts on [this gene product] [phosphoELM; PMID 8650547]
- MAPKAPK2 (MAP kinase-activated protein kinase 2) acts on [this gene product] [phosphoELM; PMID 8650547]
- NFYA+NFYB+NFYC complex activates [this gene product] [SPIKE; PMID 16721047]
- PRKAA1 (5'-AMP-activated protein kinase catalytic subunit alpha-1) inhibits [this gene product] [PhosphoSite, REACH, SIGNOR, Sparser; PMID 27650555]
- Signalling regulators without a cited paper, each activates [this gene product]: FOSB, IL6 [Wang]
- Signalling regulators without a cited paper, each inhibits [this gene product]: HDAC3, MAX, MYC, ZBTB17 [Wang]
- ATF4 (Cyclic AMP-dependent transcription factor ATF-4) induces transcription of [this gene product] [ARACNe-GTEx, DoRothEA-A, ExTRI, GEREDB, GOA, HOCOMOCO, JASPAR, KEGG, KEGG-MEDICUS, NTNU.Curated, SIGNOR, TRRUST, DoRothEA confidence A; PMID 10085237, 12082616, 12083523, 15775988, 16006626, 16246168, 17276738, 17455323, 17726049, 18940792, 20020050, 20732869, 21044953, 21966512, 22691366, 22802018, 24939851, 31226023]
- FOSB+JUN complex induces transcription of [this gene product] [ExTRI, SIGNOR, TFactS, TRRUST; PMID 10697568, 10748108, 12069855, 19299913, 20188076, 20654631, 22622069]
- FOSB+JUNB complex induces transcription of [this gene product] [ExTRI, SIGNOR, TFactS, TRRUST; PMID 10697568, 10748108, 12069855, 19299913, 20188076, 20654631, 22622069]
- FOSB+JUND complex induces transcription of [this gene product] [ExTRI, SIGNOR, TFactS, TRRUST; PMID 10697568, 10748108, 12069855, 19299913, 20188076, 20654631, 22622069]
- FOSL1+JUN complex induces transcription of [this gene product] [ExTRI, SIGNOR, TFactS, TRRUST; PMID 10697568, 10748108, 12069855, 19299913, 20188076, 20654631, 22622069]
- FOSL1+JUNB complex induces transcription of [this gene product] [ExTRI, SIGNOR, TFactS, TRRUST; PMID 10697568, 10748108, 12069855, 19299913, 20188076, 20654631, 22622069]
- FOSL1+JUND complex induces transcription of [this gene product] [ExTRI, SIGNOR, TFactS, TRRUST; PMID 10697568, 10748108, 12069855, 19299913, 20188076, 20654631, 22622069]
- FOSL2+JUN complex induces transcription of [this gene product] [ExTRI, SIGNOR, TFactS, TRRUST; PMID 10697568, 10748108, 12069855, 19299913, 20188076, 20654631, 22622069]
- FOSL2+JUNB complex induces transcription of [this gene product] [ExTRI, SIGNOR, TFactS, TRRUST; PMID 10697568, 10748108, 12069855, 19299913, 20188076, 20654631, 22622069]
- FOSL2+JUND complex induces transcription of [this gene product] [ExTRI, SIGNOR, TFactS, TRRUST; PMID 10697568, 10748108, 12069855, 19299913, 20188076, 20654631, 22622069]
- FOS+JUN complex induces transcription of [this gene product] [ExTRI, SIGNOR, TFactS, TRRUST; PMID 10697568, 10748108, 12069855, 19299913, 20188076, 20654631, 22622069]
- FOS+JUNB complex induces transcription of [this gene product] [ExTRI, SIGNOR, TFactS, TRRUST; PMID 10697568, 10748108, 12069855, 19299913, 20188076, 20654631, 22622069]
- FOS+JUND complex induces transcription of [this gene product] [ExTRI, SIGNOR, TFactS, TRRUST; PMID 10697568, 10748108, 12069855, 19299913, 20188076, 20654631, 22622069]
- JUN complex induces transcription of [this gene product] [ExTRI, SIGNOR, TFactS, TRRUST; PMID 10697568, 10748108, 12069855, 19299913, 20188076, 20654631, 22622069]
- JUNB complex induces transcription of [this gene product] [ExTRI, SIGNOR, TFactS, TRRUST; PMID 10697568, 10748108, 12069855, 19299913, 20188076, 20654631, 22622069]
- JUNB+JUND complex induces transcription of [this gene product] [ExTRI, SIGNOR, TFactS, TRRUST; PMID 10697568, 10748108, 12069855, 19299913, 20188076, 20654631, 22622069]
- JUND complex induces transcription of [this gene product] [ExTRI, SIGNOR, TFactS, TRRUST; PMID 10697568, 10748108, 12069855, 19299913, 20188076, 20654631, 22622069]
- JUN+JUNB complex induces transcription of [this gene product] [ExTRI, SIGNOR, TFactS, TRRUST; PMID 10697568, 10748108, 12069855, 19299913, 20188076, 20654631, 22622069]
- JUN+JUND complex induces transcription of [this gene product] [ExTRI, SIGNOR, TFactS, TRRUST; PMID 10697568, 10748108, 12069855, 19299913, 20188076, 20654631, 22622069]
- ATF2 (Cyclic AMP-dependent transcription factor ATF-2) induces transcription of [this gene product] [ExTRI, FANTOM4, GEREDB, KEGG, DoRothEA confidence D; PMID 10982836, 14630918, 17267404, 18396163]
- ATF3 (Cyclic AMP-dependent transcription factor ATF-3) induces transcription of [this gene product] [ARACNe-GTEx, ExTRI, GOA, NTNU.Curated, TRRUST, DoRothEA confidence A; PMID 10085237, 14729979, 22753726, 9343434]
- CEBPB (CCAAT/enhancer-binding protein beta) induces transcription of [this gene product] [ENCODE-proximal, ExTRI, NTNU.Curated, TRRUST, DoRothEA confidence D; PMID 10085237, 16757577, 8051100, 8662954]
- CEBPG (CCAAT/enhancer-binding protein gamma) induces transcription of [this gene product] [ExTRI, NTNU.Curated; PMID 12069855, 12082616, 15781252]
- JUN (Transcription factor Jun) induces transcription of [this gene product] [ARACNe-GTEx, ENCODE-proximal, ExTRI, FANTOM4, SIGNOR, TFactS, TRRUST, DoRothEA confidence A; PMID 12069855, 19299913, 22622069]
- ATF6 (Cyclic AMP-dependent transcription factor ATF-6 alpha) induces transcription of [this gene product] [DoRothEA-A, KEGG, KEGG-MEDICUS, SIGNOR, TRRUST, DoRothEA confidence A; PMID 17455323, 31226023]
- CEBPD (CCAAT/enhancer-binding protein delta) activates (majority of sources) or inhibits [this gene product] [ExTRI, NTNU.Curated, TRRUST, DoRothEA confidence D; PMID 20971808, 22347430]
- MYC (Myc proto-oncogene protein) represses transcription of [this gene product] [ExTRI, HTRI, HTRIdb, NTNU.Curated, DoRothEA confidence D; PMID 15021909, 18483244]
- NFE2L2 (Nuclear factor erythroid 2-related factor 2) induces transcription of [this gene product] [ExTRI, GOA, NTNU.Curated; PMID 14978030, 22691366]
- SP1 (Transcription factor Sp1) induces transcription of [this gene product] [ExTRI, FANTOM4, NTNU.Curated, TFactS, DoRothEA confidence D; PMID 17049495, 8702804]
- XBP1 (X-box-binding protein 1) induces transcription of [this gene product] [ExTRI, KEGG, KEGG-MEDICUS, NTNU.Curated, TRRUST, DoRothEA confidence D; PMID 16757577, 17455323]
- ATF5 (Cyclic AMP-dependent transcription factor ATF-5) induces transcription of [this gene product] [ExTRI, GEREDB, NTNU.Curated; PMID 20654631]
- BRCA1 (Breast cancer type 1 susceptibility protein) induces transcription of [this gene product] [TRRUST; PMID 21700680]
- [this gene product] (DNA damage-inducible transcript 3 protein) represses transcription of [this gene product] [ExTRI, NTNU.Curated; PMID 8662954]
- [this gene product] ([this gene product]) represses transcription of [this gene product] [ExTRI, NTNU.Curated; PMID 8662954]
- E2F1 (Transcription factor E2F1) represses transcription of [this gene product] [ExTRI, NTNU.Curated, TRRUST, DoRothEA confidence D; PMID 20971808]
- ESR1 (Estrogen receptor) induces transcription of [this gene product] [NTNU.Curated; PMID 11121490]
- ETS1 (Protein C-ets-1) induces transcription of [this gene product] [ExTRI, NTNU.Curated, PAZAR, DoRothEA confidence D; PMID 10510472]
- FLI1 (Friend leukemia integration 1 transcription factor) induces transcription of [this gene product] [ExTRI, GEREDB, NTNU.Curated; PMID 10510472]
- FOS (Protein c-Fos) induces transcription of [this gene product] [FANTOM4, JASPAR, PAZAR, TRRUST, DoRothEA confidence A; PMID 20188076]
- FOXO3 (Forkhead box protein O3) induces transcription of [this gene product] [HTRI, HTRIdb, DoRothEA confidence D; PMID 18226221]
- FUS (RNA-binding protein FUS) induces transcription of [this gene product] [TRRUST; PMID 11162437]
- JDP2 (Jun dimerization protein 2) represses transcription of [this gene product] [ExTRI, TRRUST, DoRothEA confidence D; PMID 18396163]
- MAX (Protein max) induces transcription of [this gene product] [HTRI, HTRIdb, DoRothEA confidence D; PMID 15021909]
- NFKB1 (Nuclear factor NF-kappa-B p105 subunit) represses transcription of [this gene product] [ExTRI, NTNU.Curated; PMID 11360202]
- NFYA (Nuclear transcription factor Y subunit alpha) induces transcription of [this gene product] [FANTOM4, TRRUST, DoRothEA confidence A; PMID 20023394]
- PPARA (Peroxisome proliferator-activated receptor alpha) induces transcription of [this gene product] [ExTRI, NTNU.Curated; PMID 11948400]
- RB1 (Retinoblastoma-associated protein) induces transcription of [this gene product] [TRRUST; PMID 20971808]
- RELA (Transcription factor p65) represses transcription of [this gene product] [ExTRI, NTNU.Curated; PMID 11360202]
- STAT3 (Signal transducer and activator of transcription 3) represses transcription of [this gene product] [TRRUST, DoRothEA confidence D; PMID 23288901]
- TP53 (Cellular tumor antigen p53) induces transcription of [this gene product] [ExTRI, GEREDB, NTNU.Curated; PMID 8892753]
- YY1 (Transcriptional repressor protein YY1) represses transcription of [this gene product] [ExTRI, NTNU.Curated; PMID 18694725]
- ZNF804A (Zinc finger protein 804A) induces transcription of [this gene product] [SIGNOR; PMID 23434502]
- hsa-miR-211 targets the mRNA of [this gene product] [miRTarBase; PMID 24039954]
- hsa-miR-9 targets the mRNA of [this gene product] [ncRDeathDB; PMID 20806079]
- hsa-miR-9-3p targets the mRNA of [this gene product] [ncRDeathDB; PMID 20806079]
- Small molecules without a cited paper, each acts on [this gene product]: 148124, 2733335, 36314, 36462, 387447, 457193, 5284616 [CancerDrugsDB]
- Phosphorylation at Ser15 by CSNK2A1 [HPRD, KEA, PhosphoSite, SIGNOR, phosphoELM; PMID 12876286]; CSNK2A2 [KEA; PMID 12876286]
- Binding partners, no direction known: ATF3 [HINT, HPRD, IntAct, Lit-BM-17, SPIKE; PMID 20102225, 29997244, 31467278, 33961781, 37398436, 8622660, 20211142, 23661758, 27107012, 32814053, 16189514]; BATF [DIP, HINT, HPRD, IntAct, Lit-BM-17, SPIKE; PMID 18330356, 20102225, 16189514, 23661758, 27107012]; BATF3 [HINT, HuRI, IntAct; PMID 20102225, 20211142, 23661758, 32296183]; CEBPA [HINT, IntAct; PMID 20102225, 27555288, 33961781, 23661758]; CEBPB [BioGRID, HINT, HPRD, InnateDB, MPPI; PMID 1547942, 12706815, 15775988, 20102225, 33961781, 8662954]; CEBPE [HINT, HPRD, InnateDB, Lit-BM-17; PMID 15588942]; CEBPG [HINT, HPRD, InnateDB, IntAct, SPIKE; PMID 12618752, 20102225, 33961781, 16189514, 20211142, 23661758]; CREB3 [IntAct, SPIKE; PMID 20102225, 23661758, 16189514]; DBP [IntAct, Lit-BM-17; PMID 21988832, 23661758]; EP300 [BioGRID, HINT, Lit-BM-17; PMID 24270407, 15286281, 17872950, 21988832]; FOS [HINT, HPRD, IntAct, Lit-BM-17, SPIKE; PMID 10523647, 20102225, 29997244, 31467278, 37398436, 23661758, 32814053, 16189514]; FOSL2 [HINT, HuRI, IntAct, SPIKE; PMID 20102225, 27107012, 32296183, 16189514]; HLF [IntAct, SPIKE; PMID 20102225, 23661758, 16189514]; HSD17B14 [HPRD, HuRI, IntAct, SPIKE; PMID 16189514, 27107012, 32296183]; JUN [HPRD, Lit-BM-17; PMID 10523647, 23661758]; MCMBP [HPRD, HuRI, SPIKE; PMID 16189514, 17145710]; NFIL3 [IntAct, SPIKE; PMID 20102225, 23661758, 16189514]; RPS3A [HPRD, SPIKE; PMID 10713066, 16189514]; SPOP [HPRD, SPIKE; PMID 16189514]; TEDC1 [DIP, HINT, IntAct, Lit-BM-17; PMID 18330356, 20562859, 33961781]

Intercellular roles and location: intracellular
SIGNOR pathways: COVID-19 Causal Network; P38 Signaling; SARS-CoV ER STRESS
NetPath pathways: Advanced glycation end-products (AGE/RAGE)
SignaLink pathways: Receptor tyrosine kinase

Target: DDIT3
Identifier: P0DPQ6
Protein name: DDIT3 upstream open reading frame protein